Regulated entity: SST
Type: protein
Organism: Homo sapiens
Identifier: P61278
Protein name: Somatostatin

Curated causal relations that act on it:
- MECP2 (Methyl-CpG-binding protein 2) increases the expression of SST by post transcriptional regulation.
  Evidence (PMID 18511691; Mus musculus): MeCP2 binds to the promoter region of six target genes. ChIP with anti-MeCP2 antibody shows that MeCP2 binds to the promoter regions of activated targets Sst, Oprk1, Gamt, and Gprin1, and repressed targets Mef2c and A2bp1.
- TOP2B (DNA topoisomerase 2-beta) increases the expression of SST by transcriptional regulation (indirect).
  Evidence (PMID 24463367; Homo sapiens): While Top2a is essential in proliferating cells and has been linked to DNA replication and chromosome condensation/segregation, Top2b has been clearly indicated in regulating gene expression (e.g. Reln, Dab1, Catna2, Cdh13, Sst, Pbx3, and Epha7) during brain development